Causal activity model. Organism: Mus musculus.

1. activity of Fabp1 [mutant phenotype: PMID 31905021]
   is causally upstream of or within multicellular organism growth [mutant phenotype: PMID 31905021]
2. activity of Fabp1 [mutant phenotype: PMID 31905021]
   is causally upstream of or within digestive system process [mutant phenotype: PMID 31905021]
3. activity of Fabp1 [mutant phenotype: PMID 31905021]
   is causally upstream of or within step 4 (smooth muscle tissue development) [mutant phenotype: PMID 31905021]
4. smooth muscle tissue development
   occurs in: intestine [PMID 31905021]
5. activity of Fabp1 [mutant phenotype: PMID 31905021]
   is causally upstream of or within step 6 (cell population proliferation) [mutant phenotype: PMID 31905021]
6. cell population proliferation
   occurs in: goblet cell [PMID 31905021]
7. activity of Fabp1 [mutant phenotype: PMID 31905021]
   is causally upstream of or within step 8 (cell population proliferation) [mutant phenotype: PMID 31905021]
8. cell population proliferation
   occurs in: paneth cell [PMID 31905021]
9. activity of Fabp1 [mutant phenotype: PMID 31905021]
   is causally upstream of or within gene expression [mutant phenotype: PMID 31905021]
10. activity of Fabp1 [mutant phenotype: PMID 31905021]
   is causally upstream of or within inflammatory response [mutant phenotype: PMID 31905021]
11. activity of Fabp1 [mutant phenotype: PMID 31905021]
   is causally upstream of or within digestive tract development [mutant phenotype: PMID 31905021]

Gene products: Fabp1

Model: Fabp1 mouse PMID:31905021